# Fructose and mannose metabolism
Organism: Homo sapiens
Source: KEGG-PC, pathway

Members (18):
A8K7J7, AKR1B1, AKR1B10, ALDOC, B7ZAG8, FBP1, FCSK, FPGT, GFUS, GMDS, GMPPB, KHK, MPI, PFKFB4, PFKP, PMM1, SORD, TPI1